Pathway figure: The proposed model underlying the potential lithogenic mechanisms of estrogen through the estrogen receptor 1 (ESR1) pathway in the liver
Paper: New insights into the molecular mechanisms underlying effects of estrogen on cholesterol gallstone formation. Helen H. Wang, et al. Biochim Biophys Acta. ;1791(11):1037-1047. PMC2756670, F4
Candidate Homo sapiens genes, from OCR of the figure and alias matching: ESR1, ABCG8, ABCG5, ABCB11, ABCB4
Candidate Mus musculus genes, from OCR of the figure and alias matching: Esr1, Abcg8, Abcg5, Abcb11, Abcb4

Caption: The proposed model underlying the potential lithogenic mechanisms of estrogen through the estrogen receptor 1 (ESR1) pathway in the liver. In the liver there is a possible “estrogen-ESR1-SREBP-2” pathway promoting cholesterol biosynthesis and hepatic secretion of biliary cholesterol. The negative feedback regulation of cholesterol biosynthesis (as shown in a dashed line) is inhibited by ESR1 that is activated by estrogen, mostly through stimulating the activity of sterol regulatory element-binding protein-2 (SREBP-2) with the resulting activation of the SREBP-2 responsive genes for the cholesterol biosynthetic pathway. Consequently, these alterations induce excess secretion of newly synthesized cholesterol and supersaturation of bile that predisposes to cholesterol precipitation and gallstone formation. Moreover, the hepatic ESR1 activated by estrogen could stimulate the activity of ATP-binding cassette (ABC) transporter ABCG5 and ABCG8 on the canalicular membrane of the hepatocyte and promote biliary cholesterol secretion. Of special note is that these lithogenic effects of estrogen are inhibited by the antiestrogenic ICI 182,780. In addition, the estrogen effects on increasing cholesterol biosynthesis and promoting cholesterol gallstone formation are, in part, blocked by deletion of the Esr1 gene. See text for details. Modified from Reference [], with permission.
